E1 ubiquitin-activating enzyme (EC 6.2.1.45): catalytic mechanism

Ubiquitination is mediated by three enzymes, E1 (PDB:3cmm), E2 (PDB:1ayz) and E3 (PDB:1c4z). The first, E1, is essential for ubiquitin activation and transferring the substrate onto the second cascade enzyme, E2, which responsible for mediating repeated ubiquitination at the eventual substrate, which is brought into proximity of E2 by the active site of E3, the enzyme which also regulates substrate specificity. This cascade regulates the ubiquitination of specific proteins, generating post-translational modifications that activate a number of possible cellular responses, depending upon the site and type of ubiquitin marker. This entry represents the first of the three reactions occurring in this cascade: ubiquitin:[E1 ubiquitin-activating enzyme] ligase (AMP-forming). E1 catalyses the ATP-dependent activation of ubiquitin through the formation of a thioester bond between the C-terminal glycine of ubiquitin and the sulfhydryl side group of a cysteine residue in the E1 protein. Several E1 type enzymes have been identified to catalyse substrate-specific transfer reactions for ubiquitin-like proteins, although a number of these enzymes will also catalyse the transfer of ubiquitin and other ubiquitin-like proteins.
Reference protein: Ubiquitin-activating enzyme E1 1, UBA1 (P22515) of Saccharomyces cerevisiae (strain ATCC 204508 / S288c) (Baker's yeast); Ubiquitin-conjugating enzyme E2 2, RAD6 (P06104) of Saccharomyces cerevisiae (strain ATCC 204508 / S288c) (Baker's yeast)
Reaction: 2 ATP(4-) (CHEBI:30616) + 2 carboxylic acid anion (CHEBI:29067) + L-cysteine residue (CHEBI:29950) => 2 diphosphate(4-) (CHEBI:18361) + adenosine 5'-monophosphate(2-) (CHEBI:456215) + 5'-acylphosphoadenosine(1-) (CHEBI:60043) + S-(long-chain fatty acyl)-L-cysteine residue (CHEBI:133479)

Catalytic residues:
- Asn781 (Asn781 in PDB 3cmm chain A, CATH 1.10.10.2660), main-N: electrostatic stabiliser, hydrogen bond donor
- Asp782 (Asp782 in PDB 3cmm chain A, CATH 1.10.10.2660), main-N: electrostatic stabiliser, hydrogen bond donor
- Arg481 (Arg481 in PDB 3cmm chain A, CATH 3.40.50.720): electrostatic stabiliser, hydrogen bond donor, steric role
- Thr601 (Thr601 in PDB 3cmm chain A, CATH 1.10.10.2660): hydrogen bond acceptor, hydrogen bond donor, increase acidity, increase nucleophilicity, proton acceptor, proton donor, proton relay
- Arg603 (Arg603 in PDB 3cmm chain A, CATH 1.10.10.2660): electrostatic stabiliser, hydrogen bond donor
- Asp544 (Asp544 in PDB 3cmm chain A, CATH 3.40.50.720): steric role
- Cys600 (Cys600 in PDB 3cmm chain A, CATH 1.10.10.2660): activator, covalently attached, hydrogen bond donor, nucleophile, proton donor
- Arg21 (Arg21 in PDB 3cmm chain A, CATH 3.50.50.80): electrostatic stabiliser, hydrogen bond donor, steric role

Mechanism proposal 1 (rating 3 of 3): The two-step reaction consists of the ATP-dependent formation of an E1-ubiquitin adenylate intermediate in which the C-terminal glycine of ubiquitin is bound to AMP via an acyl-phosphate linkage, then followed by the conversion to an E1-ubiquitin thioester bond via the cysteine residue on E1 in the second step.
Step 1. The catalytic residues in the adenylation site are thought to induce a reactive conformation in ATP, promoting nucleophilic attack from the ubiquitin C terminus, as well as stabilising the pentavalent transition state [PMID:19352404, PMID:15571809]. The C terminus of ubiquitin attacks the alpha phosphate of ATP within the adenylation binding site.
Step 2. The adenylation site is approx. 35 A from the catalytic cysteine, situated in the thio-ester formation site. A change in conformation upon adenylation is thought to bring the two reaction sites closer. This structural rearrangement is also thought to orientate residues into a catalytically active arrangement, including the postulated general base [PMID:19352404] that activates Cys600A towards nucleophilic attack at the adenylated ubiquitin.
Step 3. The tetrahedral anionic intermediate collapses, releasing AMP and forming the enzyme-substrate adduct.
Step 4. A second round of ubiquitin adenylation is coupled to the formation of the high energy, activated enzyme bound ubiquitin intermediates. The C terminus of a second ubiquitin attacks the alpha phosphate of ATP within the adenylation binding site.
Chemical components: bimolecular nucleophilic addition, enzyme-substrate complex formation, overall product formed, bimolecular nucleophilic substitution, unimolecular elimination by the conjugate base, intermediate collapse, overall reactant used, intermediate formation
References: Ubiquitin-like protein activation by E1 enzymes: the apex for downstream signalling pathways (PMID:19352404); Taking it step by step: mechanistic insights from structural studies of ubiquitin/ubiquitin-like protein modification pathways (PMID:17919899); A conserved catalytic residue in the ubiquitin-conjugating enzyme family (PMID:14517261); Getting into position: the catalytic mechanisms of protein ubiquitylation (PMID:14998368); Structural Insights into E1-Catalyzed Ubiquitin Activation and Transfer to Conjugating Enzymes (PMID:18662542); Ubiquitin: structures, functions, mechanisms (PMID:15571809); Active site remodelling accompanies thioester bond formation in the SUMO E1 (PMID:20164921); Mechanism of ubiquitin activation revealed by the structure of a bacterial MoeB-MoaD complex. (PMID:11713534); Protein ubiquitination involving an E1–E2–E3 enzyme ubiquitin thioester cascade (PMID:7800044)
